# arginine/lysine/histidine transport system permease protein
KEGG ortholog K17077
Symbol: artQ

[Pathways]
- ABC transporters (map02010)

[Functional classification]
- KEGG Orthology (KO) > Brite Hierarchies > Protein families: signaling and cellular processes > Transporters
- Transporters > ABC transporters, prokaryotic type > Phosphate and amino acid transporters > Arginine/lysine/histidine transporter

[Genes in model organisms]
- Bacillus subtilis subsp. subtilis 168: artQ

[Cross-references]
- COG: COG0765
- TC: 3.A.1.3.15 3.A.1.3.27

[References]
- Sekowska A et al. Extracting biological information from DNA arrays: an unexpected link between arginine and methionine metabolism in Bacillus subtilis. Genome Biol 2:RESEARCH0019 (2001) doi:10.1186/gb-2001-2-6-research0019
